cc chemokine
Organism: Homo sapiens
Source: HGNC, functional category of intercellular communication
Parent category: receptor

Members (10):
CCR1, CCR10, CCR2, CCR3, CCR4, CCR5, CCR6, CCR7, CCR8, CCR9